MNXR121173: 3-hydroxyacyl-CoA dehydrogenase

Reaction: NADH (MNXM10) + 3-oxo-(5Z)-dodecenoyl-CoA (MNXM147856) + H(+) (MNXM1) = (3S)-hydroxy-(5Z)-dodecenoyl-CoA (MNXM164006) + NAD(+) (MNXM8)
Mass and charge balanced.
Compounds:
- NADH (MNXM10; chebi:57945), C21H27N7O14P2, charge -2, SMILES NC(=O)C1=CN([C@@H]2O[C@H](COP(=O)([O-])OP(=O)([O-])OC[C@H]3O[C@@H](N4C=NC5=C4N=CN=C5N)[C@H](O)[C@@H]3O)[C@@H](O)[C@H]2O)C=CC1
- 3-oxo-(5Z)-dodecenoyl-CoA (MNXM147856; chebi:232696), C33H50N7O18P3S, charge -4, SMILES CCCCCC/C=C\CC(=O)CC(=O)SCCNC(=O)CCNC(=O)[C@H](O)C(C)(C)COP(=O)([O-])OP(=O)([O-])OC[C@H]1O[C@@H](N2C=NC3=C2N=CN=C3N)[C@H](O)[C@@H]1OP(=O)([O-])[O-]
- H(+) (MNXM1; mnx:PROTON), H, charge 1, SMILES [H+]
- (3S)-hydroxy-(5Z)-dodecenoyl-CoA (MNXM164006; chebi:232686), C33H52N7O18P3S, charge -4, SMILES CCCCCC/C=C\C[C@H](O)CC(=O)SCCNC(=O)CCNC(=O)[C@H](O)C(C)(C)COP(=O)([O-])OP(=O)([O-])OC[C@H]1O[C@@H](N2C=NC3=C2N=CN=C3N)[C@H](O)[C@@H]1OP(=O)([O-])[O-]
- NAD(+) (MNXM8; chebi:57540), C21H26N7O14P2, charge -1, SMILES NC(=O)C1=CC=C[N+]([C@@H]2O[C@H](COP(=O)([O-])OP(=O)([O-])OC[C@H]3O[C@@H](N4C=NC5=C4N=CN=C5N)[C@H](O)[C@@H]3O)[C@@H](O)[C@H]2O)=C1
EC numbers: 1.1.1.35 (3-hydroxyacyl-CoA dehydrogenase)

The same reaction in each source database:
- MetaCyc RXN-17798: (S)-3-hydroxy-(5Z)-dodecenoyl-CoA + NAD+ => 3-oxo-(5Z)-dodecenoyl-CoA + NADH + H+
- ModelSEED rxn47879: NADH + H+ + 3-oxo-(5Z)-dodecenoyl-CoA = NAD + (S)-3-hydroxy-(5Z)-dodecenoyl-CoA
- VMH RE2910C: Nicotinamide adenine dinucleotide + 3(S)-3-hydroxydodecen-(5Z)-oyl-CoA => h + Nicotinamide adenine dinucleotide - reduced + 3-oxolaur-cis-5-enoyl-CoA
- VMH RE2910M: Nicotinamide adenine dinucleotide + 3(S)-3-hydroxydodecen-(5Z)-oyl-CoA => h + Nicotinamide adenine dinucleotide - reduced + 3-oxolaur-cis-5-enoyl-CoA
- VMH RE2910X: Nicotinamide adenine dinucleotide + 3(S)-3-hydroxydodecen-(5Z)-oyl-CoA => h + Nicotinamide adenine dinucleotide - reduced + 3-oxolaur-cis-5-enoyl-CoA
